Sodium Formate (cpd30639) in ModelSEED biochemistry

Formed in:
- Sodium Formate [inside] <=> Sodium Formate [outside] (rxn39166)